Pathway figure: Neuregulins proteolytic cleavage pattern by BACE1
Paper: BACE1-Dependent Neuregulin-1 Signaling: An Implication for Schizophrenia. Zhengrong Zhang, et al. Front Mol Neurosci. 2017;10:302. PMC5622153, F2
Possible Homo sapiens genes, matched automatically to the figure's text: ERBB4, EGF, BACE1, ADAM17, NRG3

Caption: Neuregulins proteolytic cleavage pattern by BACE1. The enzymatic mapping shows that the cleavage of Nrg1 is mediated by BACE1 at between Glu-Phe and Met-Glu. Then, type I Nrg1 releases its N-terminal fragment to the extracellular space, in which the Nrg1-ntf binds to ErbB4 receptor on nearby cells. Whereas type III Nrg1 was cleave by BACE1 remaining tethered on the lipid bilayer via its hydrophobic Cys-rich domain. The second may cut may occur by either BACE1 or ADAM10/17 cleavage and release the EGF-domain that signal through ErbB4 in adjacent glial cells. Nrg3 was also cleaved by BACE1, producing the EGF-domain to activity its downstream pathway. The Nrg1-CTF was cleaved by γ-secretase in the cytosolic space, producing C-terminal peptide Nrg1-ICD that may regulate neuron development.
